Target: SMAD4
Organism: Homo sapiens
Identifier: Q13485
Protein name: SMAD family member 4

Regulation collected from pathway and interaction resources:
SMAD3 (SMAD family member 3) activates SMAD4 [BioGRID, Cui2007, HINT, HPRD, HuRI, InnateDB, IntAct, KEGG, Lit-BM-17, MPPI, NetPath, SIGNOR, SPIKE, SignaLink3, Wang; PMID 12145312, 17020941, 20142324, 22310290, 10092624, 10995777, 12732634, 15350224, 15467747, 17283070, 17591701, 18729074, 19135894, 19917253, 21297662, 21532621, 21597466, 22045334, 24157709, 25502805, 25910212, 26555259, 29997244, 9111321, 9311995, 15231748, 20211142, 21988832, 22442258, 27107012, 29892012, 31515488, 32296183, 35512704, 39243984, 10531362, 10878024, 11114293, 11927552, 12167862, 12419246, 12543979, 12794086, 12917407, 15084259, 15588252, 15761153, 15922743, 19139564, 19768112, 20564330, 23788427, 24382352, 24584437, 25514493, 25609649, 28115363, 9892009, 10942775, 12150994, 16714330, 17469184, 18568018, 18923419, 9679060, 9732876, 9843571, 16189514, 12957874, 18988627, 21071413, 23331499]
SMAD2 (SMAD family member 2) activates SMAD4 [BioGRID, CancerCellMap, Cui2007, HINT, HPRD, InnateDB, IntAct, KEGG, Lit-BM-17, NetPath, SIGNOR, SPIKE, SignaLink3, Wang; PMID 10781087, 11027280, 11264182, 11274206, 18783722, 28107544, 12794086, 9311995, 9346966, 11779503, 12167862, 12419246, 12732634, 15350224, 15613484, 15817471, 17272273, 17283070, 17591701, 18511908, 18729074, 19135894, 21297662, 21532621, 24157709, 33961781, 9111321, 9288972, 9389648, 15231748, 20211142, 21988832, 22442258, 35512704, 10199400, 10531362, 10878024, 11102446, 11114293, 11927552, 12543979, 12621041, 12808092, 15467747, 15761153, 15922743, 16751102, 16916642, 19139564, 19917253, 23788427, 24584437, 25514493, 25609649, 26555259, 9892009, 12374795, 17510063, 18568018, 9346908, 17145710, 12957874, 18988627, 21071413, 21454478, 23331499]
SKI (Ski oncogene) activates (majority of sources) or inhibits SMAD4 [CancerCellMap, Cui2007, HINT, HPRD, InnateDB, IntAct, Lit-BM-17, NetPath, SIGNOR, SPIKE, SignaLink3, Wang; PMID 10485843, 10575014, 12419246, 12732634, 12764135, 12857746, 12874272, 14525983, 19032343, 26977879, 33961781, 15231748, 10531062, 14699069, 15761153, 17469184, 20959473, 25609649, 25670202, 12793438, 17145710, 21071413, 23331499]
SMAD1 (SMAD family member 1) activates SMAD4 [BioGRID, HINT, HPRD, HuRI, IntAct, KEGG, Lit-BM-17, SIGNOR, SPIKE, SignaLink3, Wang; PMID 11700304, 11779505, 14701756, 17183365, 24412244, 31467278, 9111321, 9436979, 15231748, 15761153, 32296183, 35512704, 10531362, 12167862, 12874272, 26555259, 20957627, 21454478, 16189514, 14534577, 18988627, 21071413, 23331499]
SKIL (Ski-like protein) activates (majority of sources) or inhibits SMAD4 [CancerCellMap, Cui2007, HINT, HPRD, InnateDB, IntAct, Lit-BM-17, NetPath, SIGNOR, SPIKE, SignaLink3, Wang; PMID 10531062, 12764135, 28397834, 33961781, 15231748, 15761153, 17469184, 25059663, 25609649, 17510063, 12793438, 23331499]
BTRC (F-box/WD repeat-containing protein 1A) inhibits SMAD4 [BioGRID, CancerCellMap, HINT, HPRD, InnateDB, Lit-BM-17, NetPath, SIGNOR, SPIKE, Wang; PMID 15855639, 25373906, 26022109, 33199824, 14988407, 16865698, 15314162, 16189514]
UBE2I (SUMO-conjugating enzyme UBC9) activates (majority of sources) or inhibits SMAD4 [HINT, HPRD, HPRD-phos, InnateDB, IntAct, Lit-BM-17, NetPath, SIGNOR, SPIKE, Wang; PMID 12621041, 15637079, 15231748, 21988832, 16189514, 29892012, 31515488, 16713569]
COPS5 (COP9 signalosome complex subunit 5) inhibits (majority of sources) or activates SMAD4 [CancerCellMap, Cui2007, HINT, HPRD, Lit-BM-17, NetPath, SIGNOR, SPIKE, Wang; PMID 11818334, 14993265, 17583730, 24078030, 27060206, 1818334, 16713569]
EP300 (Histone acetyltransferase p300) activates (majority of sources) or inhibits SMAD4 [BioGRID, CancerCellMap, HINT, HPRD, InnateDB, NetPath, SignaLink3, Wang; PMID 36916236, 9843571, 19419955, 9679056, 21269274, 22033265, 23331499]
SMAD5 (SMAD family member 5) activates SMAD4 [HINT, HPRD, Lit-BM-17, SIGNOR, SPIKE, SignaLink3, Wang; PMID 16516194, 15231748, 10531362, 20957627, 16189514, 14534577, 23331499]
TRIM33 (E3 ubiquitin-protein ligase TRIM33) activates SMAD4 [BioGRID, HINT, IntAct, PhosphoPoint, SPIKE, SignaLink3; PMID 24307592, 15820681, 19135894, 20603019, 21597466, 21726812, 23331499]
SMAD9 (SMAD family member 9) activates SMAD4 [BioGRID, HINT, HPRD, HuRI, IntAct, SIGNOR, SPIKE, Wang; PMID 10583507, 25502805, 15231748, 16189514, 31515488, 20957627]
PIAS1 (E3 SUMO-protein ligase PIAS1) activates SMAD4 [Cui2007, HINT, HPRD, Lit-BM-17, SIGNOR, SPIKE, SignaLink3, Wang; PMID 15028714, 15231748, 21988832, 14514699, 23331499]
SUMO1 (Small ubiquitin-related modifier 1) activates SMAD4 [Cui2007, NetPath, SPIKE, SignaLink3, Wang; PMID 12740389, 14514699, 12813045, 21071413, 23331499]
GSK3B (Glycogen synthase kinase-3 beta) inhibits SMAD4 [IntAct, NetworKIN, PhosphoSite, SIGNOR, Sparser; PMID 35512704, 17570479, 25373906, 33199824]
PIAS4 (E3 SUMO-protein ligase PIAS4) activates (majority of sources) or inhibits SMAD4 [BioGRID, HPRD, Lit-BM-17, SIGNOR, SignaLink3, Wang; PMID 12740389, 12904571, 12815042, 23331499]
TGFBR1 (TGF-beta receptor type-1) activates SMAD4 [ACSN, HPRD, PhosphoPoint, Wang; PMID 11274345, 20060931, 21614932, 8774881]
TGFBR2 (TGF-beta receptor type-2) activates SMAD4 [ACSN, HPRD, PhosphoPoint, Wang; PMID 11274345, 20060931, 21614932, 8774881]
JUN (Transcription factor Jun) activates SMAD4 [CancerCellMap, HPRD, NetPath, SIGNOR, SPIKE, Wang; PMID 10220381, 9732876, 9312063]
NLK (Serine/threonine-protein kinase NLK) inhibits SMAD4 [InnateDB, IntAct, Lit-BM-17, PhosphoSite, RLIMS-P, Wang, iPTMnet; PMID 21988832, 23602568, 19690946]
STK11 (Serine/threonine-protein kinase STK11) inhibits SMAD4 [NetPath, PhosphoSite, REACH, RLIMS-P, SIGNOR, Sparser, iPTMnet; PMID 11741830, 20974850, 22835457]
USP9X (Ubiquitin carboxyl-terminal hydrolase 9X) activates SMAD4 [HPRD, SIGNOR, SPIKE; PMID 19135894, 20016939, 22298955]
ACVR1B (Activin receptor type-1B) activates SMAD4 [HPRD, PhosphoPoint, SPIKE, Wang; PMID 9892009, 16189514]
CREBBP (Histone lysine acetyltransferase CREBBP) inhibits SMAD4 [Cui2007, HPRD, NetPath, Wang; PMID 9679056, 9679060]
EIF4E (Eukaryotic translation initiation factor 4E) activates SMAD4 [SignaLink3; PMID 12150994, 23331499]
FBXW11 (F-box/WD repeat-containing protein 11) activates SMAD4 [SIGNOR, SignaLink3; PMID 14988407, 23331499]
HDAC1 (Histone deacetylase 1) inhibits SMAD4 [IntAct, NetPath, Wang; PMID 35512704, 10199400]
HYAL2 (Hyaluronidase-2) activates SMAD4 [SignaLink3; PMID 20542955, 23331499]
MAPK13 (Mitogen-activated protein kinase 13) acts on SMAD4 [HPRD, PhosphoPoint, SPIKE; PMID 15231748, 16189514]
MAPK3 (Mitogen-activated protein kinase 3) activates (majority of sources) or inhibits SMAD4 [HPRD, PhosphoNetworks, PhosphoSite, SIGNOR, Wang, iPTMnet, phosphoELM; PMID 12801888, 28115363]
NUP153 (Nuclear pore complex protein Nup153) activates SMAD4 [SignaLink3; PMID 12917407, 23331499]
NUP214 (Nuclear pore complex protein Nup214) activates SMAD4 [CancerCellMap, Cui2007, HPRD, NetPath, SIGNOR, SPIKE, SignaLink3, Wang; PMID 12917407, 23331499]
PIAS3 (E3 SUMO-protein ligase PIAS3) activates SMAD4 [HPRD, SPIKE, Wang; PMID 14691252, 16189514]
SKP2 (S-phase kinase-associated protein 2) inhibits SMAD4 [HINT, SIGNOR; PMID 15314162, 16865698]
SNIP1 (Smad nuclear-interacting protein 1) activates (majority of sources) or inhibits SMAD4 [CancerCellMap, Cui2007, HPRD, NetPath, SIGNOR, SPIKE, SignaLink3, Wang; PMID 10887155, 23331499]
STUB1 (E3 ubiquitin-protein ligase CHIP) inhibits SMAD4 [HINT, HPRD, SIGNOR; PMID 14701756, 15708501]
WWOX (WW domain-containing oxidoreductase) activates SMAD4 [SignaLink3; PMID 20542955, 23331499]
XPO1 (Exportin-1) activates (majority of sources) or inhibits SMAD4 [SIGNOR, SignaLink3; PMID 11074002, 23331499]
CAMK2G (Calcium/calmodulin-dependent protein kinase type II subunit gamma) acts on SMAD4 [HPRD, PhosphoPoint; PMID 11027280]
CDK2 (Cyclin-dependent kinase 2) inhibits SMAD4 [NetworKIN, Wang; PMID 17570479]
CHEK1 (Serine/threonine-protein kinase Chk1) acts on SMAD4 [HPRD, PhosphoPoint; PMID 15761153]
CITED1 (Cbp/p300-interacting transactivator 1) activates SMAD4 [CancerCellMap, Cui2007, HPRD, NetPath, SPIKE, Wang; PMID 9707553]
DAXX (Death domain-associated protein 6) inhibits SMAD4 [Lit-BM-17, Wang; PMID 15637079]
EIF2AK4 (eIF-2-alpha kinase GCN2) acts on SMAD4 [HPRD, PhosphoPoint; PMID 15761153]
ITK (Tyrosine-protein kinase ITK/TSK) acts on SMAD4 [HPRD, PhosphoPoint; PMID 15761153]
LIN7C+PALS1+PATJ complex activates SMAD4 [SIGNOR; PMID 9748228]
MAP2K2 (Dual specificity mitogen-activated protein kinase kinase 2) acts on SMAD4 [PhosphoSite; PMID 12801888]
MAPK1 (Mitogen-activated protein kinase 1) activates (majority of sources) or inhibits SMAD4 [BEL-Large-Corpus, HPRD, HPRD-phos, PhosphoPoint, PhosphoSite, SIGNOR, Wang, iPTMnet, phosphoELM; PMID 12801888]
MAPK8 (Mitogen-activated protein kinase 8) activates SMAD4 [NetworKIN, PhosphoNetworks, Wang; PMID 17570479]
NEK6 (Serine/threonine-protein kinase Nek6) acts on SMAD4 [HPRD, PhosphoPoint; PMID 15761153]
NUAK2 (NUAK family SNF1-like kinase 2) acts on SMAD4 [HPRD, PhosphoPoint; PMID 15761153]
PAK1 (Serine/threonine-protein kinase PAK 1) acts on SMAD4 [HPRD, PhosphoPoint; PMID 15761153]
PBK (Lymphokine-activated killer T-cell-originated protein kinase) acts on SMAD4 [HPRD, PhosphoPoint; PMID 15761153]
PDPK1 (3-phosphoinositide-dependent protein kinase 1) activates SMAD4 [NetPath, Wang; PMID 17327236]
PIAS2 (E3 SUMO-protein ligase PIAS2) activates SMAD4 [Cui2007, HPRD, SPIKE, Wang; PMID 14514699]
PLK1 (Serine/threonine-protein kinase PLK1) inhibits SMAD4 [SIGNOR; PMID 35437307]
PLK4 (Serine/threonine-protein kinase PLK4) acts on SMAD4 [HPRD, PhosphoPoint; PMID 15761153]
RIPK2 (Receptor-interacting serine/threonine-protein kinase 2) acts on SMAD4 [HPRD, PhosphoPoint; PMID 15761153]
SMAD6 (SMAD family member 6) inhibits SMAD4 [SIGNOR, Wang; PMID 22298955]
SMURF1 (E3 ubiquitin-protein ligase SMURF1) inhibits SMAD4 [SIGNOR; PMID 15817471]
STK35 (Serine/threonine-protein kinase 35) acts on SMAD4 [HPRD, PhosphoPoint; PMID 15761153]
TGIF1 (Homeobox protein TGIF1) inhibits SMAD4 [NetPath, Wang; PMID 10199400]
TSSK3 (Testis-specific serine/threonine-protein kinase 3) acts on SMAD4 [HPRD, PhosphoPoint; PMID 15761153]
VPS39 (Vam6/Vps39-like protein) inhibits SMAD4 [NetPath, SIGNOR, SPIKE; PMID 12941698]
Signalling regulators without a cited paper, each activates SMAD4: AGER, ARAF, CLK2, CSNK1E, DYRK2, DYRK4, FGFR2, FZD1, KAT2A, KAT2B, LCK, LRP6, MAP3K11, NCOA1, NPR2, PTK2, RPS6KA2, STK4, TGFB1, TGFB2, TGFB3, WEE1, WNT1, YES1 [Wang]; CD44 [Cui2007, Wang]; CDK4, CDK5, CDK7, MAPK9, MAPKAPK5, SRPK2 [PhosphoNetworks, Wang]
Signalling regulators without a cited paper, each acts on SMAD4: CAMK2D, MAP2K3, STRADA, UHMK1 [PhosphoPoint]; MELK [iPTMnet]
Signalling regulators without a cited paper, each inhibits SMAD4: CBX5, FGF11, HDAC10, HDAC11, HDAC2, HDAC3, HDAC4, HDAC5, HDAC6, HDAC7, HDAC8, HDAC9, HR, HSPA8, INTS3, INTS6, MBD2, MMS19, NCOR1, NRIP1, POLR2B, POLR2C, POLR2J, RAP2A, RBBP4, RBBP7, SAP18, SAP30, SIN3A, SIN3B, ZNF217 [Wang]
SMAD2 (SMAD family member 2) induces transcription of SMAD4 [GEREDB, NTNU.Curated; PMID 11376804, 11456453, 16052471, 9812998]
AR (Androgen receptor) regulates transcription of SMAD4 [HTRIdb; PMID 20610535]
DMTF1 (Cyclin-D-binding Myb-like transcription factor 1) induces transcription of SMAD4 [ORegAnno, DoRothEA confidence D; PMID 21421563]
FOS (Protein c-Fos) induces transcription of SMAD4 [PAZAR, RegNetwork, TRED, TRRUST, DoRothEA confidence A; PMID 11854297]
FOXP3 (Forkhead box protein P3) regulates transcription of SMAD4 [HTRIdb; PMID 20554955]
GLI1 (Transcription activator GLI1) induces transcription of SMAD4 [TRRUST, DoRothEA confidence D; PMID 24739390]
HDAC4 (Histone deacetylase 4) induces transcription of SMAD4 [TRRUST; PMID 23817620]
JUNB (Transcription factor JunB) induces transcription of SMAD4 [TRRUST, DoRothEA confidence D; PMID 11854297]
KAT2B (Histone acetyltransferase KAT2B) induces transcription of SMAD4 [TRRUST; PMID 19525977]
KLF10 (Krueppel-like factor 10) induces transcription of SMAD4 [ExTRI, NTNU.Curated; PMID 12244575]
OVOL2 (Transcription factor Ovo-like 2) represses transcription of SMAD4 [GOA; PMID 28455959]
SP1 (Transcription factor Sp1) induces transcription of SMAD4 [DoRothEA-A, ORegAnno, RegNetwork, TRED, DoRothEA confidence A; PMID 21421563]
ZEB1 (Zinc finger E-box-binding homeobox 1) induces transcription of SMAD4 [ORegAnno, DoRothEA confidence D; PMID 21421563]
ZNF451 (E3 SUMO-protein ligase ZNF451) represses transcription of SMAD4 [GOA; PMID 24324267]
Transcription factors without a cited paper, each regulates transcription of SMAD4: ETS1 [PAZAR, RegNetwork, TRED, DoRothEA confidence A]
hsa-miR-146;hsa-miR-146a targets the mRNA of SMAD4 [miRTarBase, ncRDeathDB; PMID 21968601, 22020746, 22507670, 23832538, 24939082, 27438138, 21982769]
hsa-miR-224-5p targets the mRNA of SMAD4 [miRTarBase, ncRDeathDB; PMID 20118412, 23922662, 25804630, 23913306, 25068270]
hsa-miR-146a-3p targets the mRNA of SMAD4 [ncRDeathDB; PMID 21982769, 22507670, 24939082]
hsa-miR-224* targets the mRNA of SMAD4 [miRTarBase, ncRDeathDB; PMID 33172486, 23913306, 25068270]
hsa-miR-34a targets the mRNA of SMAD4 [miRTarBase; PMID 26077733, 28348487, 32929850]
hsa-miR-1260b targets the mRNA of SMAD4 [miRTarBase, ncRDeathDB; PMID 23591200, 24504368]
hsa-miR-130a targets the mRNA of SMAD4 [miRTarBase; PMID 23393589, 26817584]
hsa-miR-199a-5p targets the mRNA of SMAD4 [miRTarBase, ncRDeathDB; PMID 22819820, 22821565]
hsa-miR-19a targets the mRNA of SMAD4 [miRTarBase; PMID 23998804, 24220575]
hsa-miR-204-5p targets the mRNA of SMAD4 [miRTarBase; PMID 23221074, 33327804]
hsa-miR-26a-5p targets the mRNA of SMAD4 [miRTarBase, ncRDeathDB; PMID 20857419, 23028144]
hsa-miR-454-3p;hsa-miR-454 targets the mRNA of SMAD4 [miRTarBase; PMID 23393589, 24685242]
hsa-miR-483-3p targets the mRNA of SMAD4 [miRTarBase; PMID 21112326, 26747772]
hsa-miR-125a targets the mRNA of SMAD4 [miRTarBase; PMID 22357933]
hsa-miR-125b targets the mRNA of SMAD4 [miRTarBase; PMID 22357933]
hsa-miR-130b-3p targets the mRNA of SMAD4 [miRTarBase; PMID 24220575]
hsa-miR-144-3p targets the mRNA of SMAD4 [miRTarBase; PMID 26918315]
hsa-miR-145 targets the mRNA of SMAD4 [miRTarBase; PMID 32366274]
hsa-miR-148a* targets the mRNA of SMAD4 [miRTarBase; PMID 35006577]
hsa-miR-17-5p targets the mRNA of SMAD4 [miRTarBase; PMID 24220575]
hsa-miR-182* targets the mRNA of SMAD4 [miRTarBase; PMID 34287793]
hsa-miR-182-5p targets the mRNA of SMAD4 [miRTarBase; PMID 23226455]
hsa-miR-183 targets the mRNA of SMAD4 [miRTarBase; PMID 23538390]
hsa-miR-183* targets the mRNA of SMAD4 [miRTarBase; PMID 34287793]
hsa-miR-18a-5p targets the mRNA of SMAD4 [miRTarBase; PMID 20940405]
hsa-miR-199a* targets the mRNA of SMAD4 [ncRDeathDB; PMID 22821565]
hsa-miR-19b-3p targets the mRNA of SMAD4 [miRTarBase; PMID 23998804]
hsa-miR-203a-3p targets the mRNA of SMAD4 [miRTarBase; PMID 21159887]
hsa-miR-205-5p targets the mRNA of SMAD4 [miRTarBase; PMID 23800974]
hsa-miR-20;hsa-miR-20a targets the mRNA of SMAD4 [miRTarBase; PMID 27286257]
hsa-miR-214* targets the mRNA of SMAD4 [miRTarBase; PMID 34742256]
hsa-miR-26a-1* targets the mRNA of SMAD4 [ncRDeathDB; PMID 20857419]
hsa-miR-26b* targets the mRNA of SMAD4 [ncRDeathDB; PMID 25395673]
hsa-miR-26b-5p targets the mRNA of SMAD4 [ncRDeathDB; PMID 25395673]
hsa-miR-27a targets the mRNA of SMAD4 [miRTarBase; PMID 28370334]
hsa-miR-27a* targets the mRNA of SMAD4 [miRTarBase; PMID 31710594]
hsa-miR-29a-3p targets the mRNA of SMAD4 [miRTarBase; PMID 34061599]
hsa-miR-301;hsa-miR-301a targets the mRNA of SMAD4 [miRTarBase; PMID 23393589]
hsa-miR-34a* targets the mRNA of SMAD4 [miRTarBase; PMID 28340489]
hsa-miR-421 targets the mRNA of SMAD4 [miRTarBase; PMID 21352803]
hsa-miR-552-3p targets the mRNA of SMAD4 [miRTarBase; PMID 33867818]
hsa-miR-574-3p targets the mRNA of SMAD4 [miRTarBase; PMID 28105233]
hsa-miR-587 targets the mRNA of SMAD4 [miRTarBase; PMID 31721529]
hsa-miR-6881-3p targets the mRNA of SMAD4 [miRTarBase; PMID 38297261]
hsa-miR-942-5p targets the mRNA of SMAD4 [miRTarBase; PMID 36060794]
hsa-miR-96-3p targets the mRNA of SMAD4 [miRTarBase; PMID 34287793]
Small molecules without a cited paper, each acts on SMAD4: 3385, 60750 [CancerDrugsDB]
Phosphorylation at Thr9 by NLK [PhosphoSite]
Phosphorylation at Thr77 by STK11 [PhosphoSite, REACH, RLIMS-P, SIGNOR, Sparser; PMID 20974850, 22835457]
Sumoylation at Lys113 by UBE2I [HPRD, SIGNOR; PMID 12621041]
Phosphorylation at Ser138 by NLK [PhosphoSite, RLIMS-P; PMID 19690946]
Sumoylation at Lys159 by UBE2I [HPRD, SIGNOR; PMID 12621041]
Phosphorylation at Thr197 by PLK1 [SIGNOR; PMID 35437307]
Phosphorylation at Thr265 by GSK3B [PhosphoSite, SIGNOR, Sparser; PMID 33199824, 25373906]
Phosphorylation at Thr269 by GSK3B [PhosphoSite, SIGNOR, Sparser; PMID 33199824, 25373906]
Phosphorylation at Thr273 by GSK3B [PhosphoSite, SIGNOR, Sparser; PMID 33199824, 25373906]
Phosphorylation at Thr277 by MAPK3 [HPRD, KEA, PhosphoNetworks, PhosphoSite, SIGNOR, phosphoELM; PMID 12801888]; MAPK1 [BEL-Large-Corpus, HPRD, KEA, SIGNOR, phosphoELM; PMID 12801888]; MAP2K2 [KEA; PMID 12801888]
Phosphorylation at Ser343 by MELK [PhosphoSite]
Deubiquitination at Lys519 by USP9X [SIGNOR; PMID 19135894, 20016939, 22298955]
Binding partners, no direction known: AKT1 [HPRD, Lit-BM-17; PMID 16362038, 23397142]; APC [Cui2007, Wang]; ASCL1 [Cui2007, Wang]; ATF7IP [HPRD, Lit-BM-17, SPIKE; PMID 15231748, 21988832]; BAG4 [Cui2007, Wang]; CD59 [HPRD, SPIKE; PMID 15231748, 16189514]; CEBPB [HINT, HPRD, IntAct, SPIKE, Wang; PMID 12202226, 12524424, 16959612, 17145710]; CNKSR1 [HPRD, SPIKE; PMID 15231748, 16189514]; COL17A1 [Cui2007, Wang]; CSH1 [HPRD, SPIKE; PMID 15231748, 16189514]; CTNNB1 [CancerCellMap, HPRD, NetPath, SPIKE, Wang; PMID 12000714, 15292219]; DACH1 [HPRD, IntAct, SPIKE; PMID 14525983, 35512704, 17145710]; DCP1A [Cui2007, HINT, HPRD, IntAct, Lit-BM-17, NetPath, SPIKE, Wang; PMID 11836524, 31467278, 15231748, 27107012, 25609649, 12023040, 16189514]; DCP1B [HPRD, SPIKE; PMID 15231748]; DLX1 [HPRD, SPIKE; PMID 14671321, 16189514]; DNAJB2 [HPRD, SPIKE; PMID 15231748, 16189514]; DTX1 [Cui2007, Wang]; DVL1 [Cui2007, HPRD, NetPath, SPIKE, Wang; PMID 12650946]; EEF1A1 [HPRD, SPIKE; PMID 15231748, 16189514]; EID2 [CancerCellMap, Cui2007, HPRD, NetPath, SPIKE, Wang; PMID 14612439]; ERBIN [Cui2007, HPRD, NetPath, SPIKE, Wang; PMID 12650946]; ESR1 [CancerCellMap, HINT, HPRD, NetPath, SPIKE, Wang; PMID 11555647, 12576474]; EWSR1 [HPRD, IntAct, SPIKE; PMID 16189514, 29892012, 31515488, 16713569]; FBLN1 [HPRD, SPIKE; PMID 15231748, 16713569]; FOSB [NetPath, Wang; PMID 10942775]; FOXG1 [HPRD, Wang; PMID 11387330]; FOXH1 [HPRD, Lit-BM-17, NetPath, SPIKE, Wang; PMID 9288972, 12374795]; FOXO1 [CancerCellMap, Cui2007, HPRD, NetPath, SPIKE, Wang; PMID 15084259]; FOXO3 [CancerCellMap, HINT, HPRD, IntAct, NetPath, SPIKE, Wang; PMID 15084259, 21532621, 35512704]; FOXO4 [CancerCellMap, HPRD, NetPath, SPIKE, Wang; PMID 15084259]
Binding partners, no direction known: GAB2 [Cui2007, Wang]; GATA2 [InnateDB, IntAct, Lit-BM-17; PMID 20211142, 21988832, 35512704]; GPNMB [HPRD, SPIKE; PMID 15231748, 16189514]; GRIP1 [Cui2007, Wang]; HDLBP [HPRD, SPIKE; PMID 15231748]; HMG20A [HPRD, SPIKE; PMID 15231748, 16189514]; HNF4A [Cui2007, HPRD, NetPath, SPIKE, Wang; PMID 10995777, 12631740]; HOXA9 [CancerCellMap, Cui2007, HPRD, NetPath, SPIKE, Wang; PMID 11042172, 16189514]; IRF7 [InnateDB, Wang; PMID 14729983]; JUNB [CancerCellMap, HINT, HPRD, Lit-BM-17, NetPath, SPIKE, Wang; PMID 10220381, 15231748, 16189514]; JUND [CancerCellMap, HPRD, NetPath, SPIKE, Wang; PMID 10220381, 10942775]; LMO4 [HINT, HuRI, IntAct; PMID 25502805, 25416956, 31515488, 32296183]; MAML1 [Cui2007, Wang]; MAX [HPRD, SPIKE, Wang; PMID 12551947, 16189514]; MED15 [DOMINO, SPIKE; PMID 12167862]; MYOD1 [HPRD, SPIKE; PMID 15231748]; NELFCD [HPRD, SPIKE; PMID 15231748, 16189514]; NOTCH1 [Cui2007, Wang]; NOTCH3 [Cui2007, Wang]; NOTCH4 [HPRD, InnateDB; PMID 16007227]; PAPPA2 [HPRD, SPIKE; PMID 15231748]; PARD3 [Cui2007, HPRD, NetPath, SPIKE, Wang; PMID 12650946]; PAX2 [Cui2007, Wang]; PPP2CA [Cui2007, Wang]; PRKAR1B [CancerCellMap, Cui2007, HPRD, NetPath, SPIKE, Wang; PMID 14966294]; PRKAR2A [CancerCellMap, HPRD, NetPath, SPIKE, Wang; PMID 14966294]; PRPF40A [HPRD, SPIKE; PMID 15231748, 16713569]; PSG2 [HPRD, SPIKE; PMID 15231748]; PSG9 [HPRD, SPIKE; PMID 15231748]; PSMD11 [HPRD, SPIKE; PMID 15231748]
Binding partners, no direction known: RALA [HPRD, SPIKE; PMID 15231748]; RASSF5 [HINT, IntAct; PMID 25502805, 25416956, 31515488, 35512704]; RBX1 [Cui2007, Wang]; RCHY1 [Cui2007, Wang]; RFX1 [HPRD, SPIKE; PMID 15231748]; RMND5B [HPRD, SPIKE; PMID 15231748]; RPL28 [HPRD, SPIKE; PMID 15231748, 16189514]; RUNX3 [NetPath, Wang; PMID 10531362]; SMAD4 [CancerCellMap, HINT, HPRD, InnateDB, IntAct, Lit-BM-17, MPPI, NetPath; PMID 11836524, 12150994, 9311995, 9346966, 10092624, 10647180, 11224571, 12419246, 14647410, 28397834, 29234012, 9111321, 21988832, 35512704, 25609649, 10085140, 10199400, 10220381, 10485843, 10531062, 10531362, 10887155, 10890911, 10942775, 11042172, 11114293, 11555647, 11741830, 12000714, 12099698, 12374795, 12621041, 12650946, 12740389, 12917407, 16714330, 18568018, 9679060, 9732876, 9843571]; SNRNP70 [HPRD, SPIKE; PMID 15231748]; SP1 [CancerCellMap, Cui2007, HINT, HPRD, NetPath, SPIKE, Wang; PMID 10878024, 11114293, 21297662, 16714330]; SPTBN1 [HPRD, NetPath, SPIKE; PMID 12543979]; SQSTM1 [HPRD, InnateDB; PMID 15761153]; SRC [Cui2007, Wang]; STAMBPL1 [Cui2007, Wang]; STK11IP [BioGRID, CancerCellMap, Cui2007, HPRD, Lit-BM-17, NetPath, SPIKE, Wang; PMID 11741830, 21988832, 16189514]; TCTA [HPRD, SPIKE; PMID 15231748, 16189514]; TDG [HPRD, SPIKE; PMID 15231748]; TENM3 [HPRD, SPIKE; PMID 15231748]; TFE3 [HINT, HPRD, Wang; PMID 10557285, 12551947]; TGFBRAP1 [CancerCellMap, Cui2007, HPRD, SPIKE, Wang; PMID 11278302, 16189514]; TLE1 [Cui2007, Wang]; TLE5 [HuRI, Wang]; TM9SF2 [HPRD, SPIKE; PMID 15231748]; TRAP1 [HPRD, NetPath, SPIKE, Wang; PMID 11278302]; UBE2L3 [CancerCellMap, HPRD; PMID 12794086]; UHRF2 [HPRD, SPIKE; PMID 15231748]; USB1 [HPRD, SPIKE; PMID 15231748]; XPO5 [HPRD, SPIKE; PMID 15231748, 16189514]; ZBED5 [HPRD, SPIKE; PMID 15231748]
Binding partners, no direction known: ZFYVE16 [InnateDB, NetPath; PMID 17272273]; ZMYM2 [HPRD, SPIKE; PMID 15231748]; ZNF423 [HPRD, SPIKE; PMID 10660046, 16713569]

Intercellular roles and location: intracellular
SIGNOR pathways: Colorectal Carcinoma; GPCR_CRC; GPCR_HCC; Hepatocellular Tumor; Pancreatic ductal adenocarcinoma (PDA); TGF-beta Signaling
NetPath pathways: Androgen receptor (AR); Transforming growth factor beta (TGF-beta) receptor
SignaLink pathways: Receptor tyrosine kinase; TGF